PINK1-PRKN induction of mitophagy through VDAC1 Lys-27 ubiquitination (Human)
GO-CAM causal activity model. Organism: Homo sapiens.

Steps, upstream to downstream:
1. protein serine/threonine kinase activity, enabled by PINK1 [PMID 25527291]
   input: PRKN [PMID 18957282]
   occurs in: mitochondrial outer membrane [PMID 18687899]
   part of: mitophagy [PMID 38081847]
   directly positively regulates (+) step 3 (PRKN ubiquitin protein ligase activity) [PMID 25527291]

2. protein tag activity, enabled by ISG15 [PMID 16407192]
   input: PRKN [PMID 27534820]
   occurs in: cytoplasm [PMID 27534820]
   part of: ISG15-protein conjugation [PMID 16407192]
   directly positively regulates (+) step 3 (PRKN ubiquitin protein ligase activity) [PMID 16407192]

3. ubiquitin protein ligase activity, enabled by PRKN [PMID 25621951]
   input: VDAC1 [PMID 20098416]
   occurs in: mitochondrial outer membrane [PMID 18957282]
   part of: protein K27-linked ubiquitination (part of positive regulation of mitophagy) [PMID 17097639]
   directly positively regulates (+) step 4 (VDAC1 voltage-gated monoatomic anion channel activity) [PMID 25621951]

4. voltage-gated monoatomic anion channel activity, enabled by VDAC1 [PMID 38065946]
   occurs in: mitochondrial outer membrane [PMID 17008324]
   part of: positive regulation of mitophagy [PMID 20098416]

Gene products: ISG15, PINK1, PRKN, VDAC1